MNXR123726: reaction in the MetaNetX namespace

Reaction: formate (MNXM39) + an oxidized flavin (MNXM729100) + estrone (MNXM734122) + H2O (WATER) = a reduced flavin (MNXM728238) + 19-oxo-androst-4-ene-3,17-dione (MNXM733932) + O2 (MNXM735438)
Not balanced or not checked.
Compounds:
- formate (MNXM39; chebi:15740), CHO2, charge -1, SMILES [H]C(=O)[O-]
- an oxidized flavin (MNXM729100; chebi:60531), C12H8N4O2*, charge -1, SMILES [*]N1C2=CC(C)=C(C)C=C2N=C2C(=O)[N-]C(=O)N=C21
- estrone (MNXM734122; chebi:17263), C18H22O2, charge 0, SMILES C[C@]12CC[C@@H]3C4=C(C=C(O)C=C4)CC[C@H]3[C@@H]1CCC2=O
- H2O (WATER; mnx:WATER), H2O, charge 0, SMILES [H]O[H]
- a reduced flavin (MNXM728238; chebi:62787), C12H11N4O2*, charge 0, SMILES [*]N1C2=CC(C)=C(C)C=C2NC2=C1NC(=O)NC2=O
- 19-oxo-androst-4-ene-3,17-dione (MNXM733932; chebi:799), C19H24O3, charge 0, SMILES C[C@]12CC[C@H]3[C@@H](CCC4=CC(=O)CC[C@@]43C=O)[C@@H]1CCC2=O
- O2 (MNXM735438; chebi:15379), O2, charge 0, SMILES O=O

The same reaction in each source database:
- MetaCyc RXN66-346: 19-oxoandrostenedione + a reduced [NADPH-hemoprotein reductase] + dioxygen => estrone + formate + an oxidized [NADPH-hemoprotein reductase] + H2O + H+
